Pathway figure: Schematic model illustrating the mechanism of combined treatment of VEN and C-82
Paper: Venetoclax synergizes with Wnt/β-catenin inhibitor C-82 in acute myeloid leukemia by increasing the degradation of Mcl-1 protein. Mengya Pan, et al. Cancer Cell Int. 2025;25(NA). PMC12121061, F8
Text mining of the figure suggests these Homo sapiens genes: CTNNB1, CASP3, GSDME

Caption: Schematic model illustrating the mechanism of combined treatment of VEN and C-82. When AML cells are exposed to lone-term VEN, the MCL-1 protein is upregulated, leading to the resistance to apoptosis. C-82 inhibits the binding of β-catenin with TCF/LEF, and indirectly promotes the degradation of MCL-1 protein by proteasome pathway. Subsequently, the combination of C-82 and VEN promotes the degradation of MCL-1 protein by destroying the phosphorylation of MCL-1 protein mediated by ERK axis and GSK3β axis, which significantly enhances the killing effect of drug combination in AML cells. This picture is drawn by Figdraw
